resorcinolnaphthalein
Rattus norvegicus, Comparative Toxicogenomics Database, MeSH C000627899

Resorcinolnaphthalein results in increased activity of protein:
- Ace2 (PMID 18391097)
